Curated chemical-gene interactions, Comparative Toxicogenomics Database
Organism: Homo sapiens

The compound results in decreased activity of protein:
- CYP1A1, CYP1B1 (PMID 33814510)
- ABCB4 (PMID 28437613)

Interactions in context:
- the compound inhibits the reaction [SLC22A12 protein results in increased uptake of Uric Acid] (PMID 21272127)

Compound: benzarone (MeSH C004528)
